Signed pathway graph from Reactome. Organism: Homo sapiens.

ATP activates or gives rise to (+) Activated FGFR1c homodimer bound to FGF; ADP
Activated FGFR complexed with phosphorylated FRS2, GRB2  and CBL inhibits (-) FGFR1c homodimer bound to FGF
FGFR1c homodimer activates or gives rise to (+) FGFR1c homodimer bound to FGF
Heparan Sulphate activates or gives rise to (+) FGFR1c homodimer bound to FGF
SDC2 activates or gives rise to (+) FGFR1c homodimer bound to FGF
FGFR1c homodimer bound to FGF activates or gives rise to (+) Activated FGFR1c homodimer bound to FGF; ADP

Genes (3): CBL, GRB2, SDC2

Pathway: FGFR1c ligand binding and activation